naringenin
Phodopus sungorus, Comparative Toxicogenomics Database, MeSH C005273

Interactions in context:
- naringenin inhibits the reaction [INS1 protein results in increased phosphorylation of AKT1 protein] (PMID 22850125)
